Calpain-1 catalytic subunit (gene CAPN1, UniProt Q27970, BMDBP01316)

Organism: Bos taurus
Type: enzyme
EC: 3.4.22.52
General function: Involved in calcium ion binding
Specific function: Calcium-regulated non-lysosomal thiol-protease which catalyzes limited proteolysis of substrates involved in cytoskeletal remodeling and signal transduction.

Associated metabolites:
Calcium